MitoROS-PKCG-mediated endoplasmic reticulum stress (ERS)-dependent induction of the TXNIP/NLRP3 signaling axis
PKC Delta Activation Promotes Endoplasmic Reticulum Stress (ERS) and NLR Family Pyrin Domain-Containing 3 (NLRP3) Inflammasome Activation Subsequent to Asynuclein-Induced Microglial Activation: Involvement of Thioredoxin-Interacting Protein (TXNIP)/Thioredoxin (Trx) Redoxisome Pathway. Manikandan Samidurai, et al. Front Aging Neurosci. 2021;13:661505. PMC8283807, F10

Schematic representation of the role of mitoROS-PKCδ-mediated endoplasmic reticulum stress (ERS)-dependent induction of the TXNIP/NLRP3 signaling axis in response to the αSynagg-induced reactive microglial activation state. The treatment of microglial cells with αSynagg triggers mitoROS and PKCδ activation resulting in ERS-dependent activation of proinflamamtory signaling events including the TXNIP/NLRP3 activation response. Both mitochondria-driven oxidative stress and PKCδ activation contribute to the αSynagg-induced reactive microglial activation state via ERS through a feed-forward mechanism. An association between TXNIP and NLRP3 may partly explain the NLRP3 inflammasome-associated innate immune response. Moreover, αSynagg-induced microglial ERS causes indirect DAergic neurotoxicity. Importantly, Mitoapo and PKCδ-silencing suppress ERS and the associated TXNIP/NLRP3 signaling axis in response to αSynagg, thereby attenuating the reactive microglial activation state. Finally, salubrinal (SAL) attenuated the indirect DAergic neurotoxicity elicited by αSynagg, further highlighting the pivotal role of ERS in the expression of a neurodegenerative microglial phenotype and associated DAergic neurotoxicity.

Automatic matches of the figure's words to Homo sapiens gene names (unchecked): TLR2, ATF4, NLRP3, TXNIP
